Reaction: Cholesteryl Docosahexanoate, Cholesterol-Ester (22:6, Delta 4,7,10,13,16,19) (MNXM744984) [side 1] = Cholesteryl Docosahexanoate, Cholesterol-Ester (22:6, Delta 4,7,10,13,16,19) (MNXM744984) [side 2]
Mass and charge balanced. Transport between compartments.
Compounds:
- Cholesteryl Docosahexanoate, Cholesterol-Ester (22:6, Delta 4,7,10,13,16,19) (MNXM744984; biggM:xolest226_hs), C49H76O2, charge 0, SMILES CC/C=C/C/C=C/C/C=C/C/C=C/C/C=C/C/C=C\CCC(=O)O[C@H]1CC[C@@]2(C)C(=CC[C@H]3[C@@H]4CC[C@H]([C@H](C)CCCC(C)C)[C@@]4(C)CC[C@@H]32)C1

The same reaction in each source database:
- BiGG: Cholesteryl Docosahexanoate, Cholesterol-Ester (22:6, Delta 4,7,10,13,16,19) [model boundary] = Cholesteryl Docosahexanoate, Cholesterol-Ester (22:6, Delta 4,7,10,13,16,19) [extracellular]
- BiGG: Cholesteryl Docosahexanoate, Cholesterol-Ester (22:6, Delta 4,7,10,13,16,19) [cytosol] = Cholesteryl Docosahexanoate, Cholesterol-Ester (22:6, Delta 4,7,10,13,16,19) [extracellular]
- BiGG: Cholesteryl Docosahexanoate, Cholesterol-Ester (22:6, Delta 4,7,10,13,16,19) [lysosome] = Cholesteryl Docosahexanoate, Cholesterol-Ester (22:6, Delta 4,7,10,13,16,19) [cytosol]

Names: Exchange of Cholesteryl Docosahexanoate, Cholesterol-Ester (22:6, Delta 4, 7, 10, 13, 16, 19); Transport of Cholesteryl Docosahexanoate, Cholesterol-Ester (22:6, Delta 4, 7, 10, 13, 16, 19); Intracellular Transport of Cholesteryl Docosahexanoate, Cholesterol-Ester (22:6, Delta 4, 7, 10, 13, 16, 19)

Source identifiers: BiGG EX_xolest226_hs_e, BiGG XOLEST226_HSte, BiGG XOLEST226tl
MetaNetX MNXR157233
